Arabidopsis thaliana: enzymatic reactions outside pathways, EC 4.2

Source: AraCyc

Reactions:
- an aliphatic nitrile + H2O => a primary aliphatic amide (EC 4.2.1.84; NITRILE-HYDRATASE-RXN)
   enzyme: Nit3, encoded by NIT3 (AT3G44320.1)
   enzyme: Nit2, encoded by NIT2 (AT3G44300.1)
- 2-[(5'-methylsulfanyl)pentyl]malate => 3-[(5'-methylsulfanyl)pentyl]malate (EC 4.2.1.170; RXNQT-4170)
   enzyme: methylthioalkylmalate isomerase, encoded by AT2G43100; evidence: PMID 19597944. Note: Isopropylmalate isomerase is supposed to be composed of one large and one small subunit. The large subunit is encoded by a single gene in the Arabidopsis genome (At4G13430, IPMI LSU1, AtLeuC1), whereas the small subunit is encoded by three genes (AT2G43090, IPMI SSU1; AT2G43100, IPMI SSU2; At3G58990, IPMI SSU3). The large subunit was shown, by mutant analysis, to be involved in both the methionine chain elongation pathway and the leucine biosynthesis pathway, whereas the small subunits appeared to be specific for each pathway [PMID 19597944]. IPMI SSU1 is most likely to be involved in leucine biosynthesis, since a knock-out mutant of the gene was lethal [PMID 19597944]. The knock-out mutant of IPMI SSU2, showed a shift towards short-chain glucosinolates, indicating of its role in glucosinolate biosynthesis [PMID 19597944]. The IPMI SSU3 mutant had a very weak phenotype [PMID 19597944]. Profiling of glucosinolates in leaves and seeds did not reveal any substantial changes in comparison to the wild type. The enzyme activity has not been characterized in an enzyme assay, and there is currently no enzyme property data.
   enzyme: methylthioalkylmalate isomerase, encoded by AT4G13430. Note: Isopropylmalate isomerase is supposed to be composed of one large and one small subunit. The large subunit is encoded by a single gene in the Arabidopsis genome (At4G13430, IPMI LSU1, AtLeuC1), whereas the small subunit is encoded by three genes (AT2G43090, IPMI SSU1; AT2G43100, IPMI SSU2; At3G58990, IPMI SSU3). The large subunit was shown, by mutant analysis, to be involved in both the methionine chain elongation pathway and the leucine biosynthesis pathway, whereas the small subunits appeared to be specific for each pathway [PMID 19597944]. IPMI SSU1 is most likely to be involved in leucine biosynthesis, since a knock-out mutant of the gene was lethal [PMID 19597944]. The knock-out mutant of IPMI SSU2, showed a shift towards short-chain glucosinolates, indicating of its role in glucosinolate biosynthesis [PMID 19597944]. The IPMI SSU3 mutant had a very weak phenotype [PMID 19597944]. Profiling of glucosinolates in leaves and seeds did not reveal any substantial changes in comparison to the wild type. The enzyme activity has not been characterized in an enzyme assay, and there is currently no enzyme property data.
- geranyl pyrophosphate + H2O => (3S)-linalool + pyrophosphate (EC 4.2.3.25; 4.2.3.25-RXN)
   enzyme: S-linalool synthase, encoded by AT1G61680
- (5R)-5-phosphooxy-L-lysine + H2O <=> (S)-2-amino-6-oxohexanoate + ammonium + phosphate (EC 4.2.3.134; RXN-13609)
   enzyme: 5-phosphooxy-L-lysine phospho-lyase, encoded by AT3G56740, AT2G41160
- 2-[(7'-methylsulfanyl)heptyl]malate => 3-[(7'-methylsulfanyl)heptyl]malate (EC 4.2.1.170; RXNQT-4176)
   enzyme: methylthioalkylmalate isomerase, encoded by AT2G43100; evidence: PMID 19597944. Note: Isopropylmalate isomerase is supposed to be composed of one large and one small subunit. The large subunit is encoded by a single gene in the Arabidopsis genome (At4G13430, IPMI LSU1, AtLeuC1), whereas the small subunit is encoded by three genes (AT2G43090, IPMI SSU1; AT2G43100, IPMI SSU2; At3G58990, IPMI SSU3). The large subunit was shown, by mutant analysis, to be involved in both the methionine chain elongation pathway and the leucine biosynthesis pathway, whereas the small subunits appeared to be specific for each pathway [PMID 19597944]. IPMI SSU1 is most likely to be involved in leucine biosynthesis, since a knock-out mutant of the gene was lethal [PMID 19597944]. The knock-out mutant of IPMI SSU2, showed a shift towards short-chain glucosinolates, indicating of its role in glucosinolate biosynthesis [PMID 19597944]. The IPMI SSU3 mutant had a very weak phenotype [PMID 19597944]. Profiling of glucosinolates in leaves and seeds did not reveal any substantial changes in comparison to the wild type. The enzyme activity has not been characterized in an enzyme assay, and there is currently no enzyme property data.
   enzyme: methylthioalkylmalate isomerase, encoded by AT4G13430. Note: Isopropylmalate isomerase is supposed to be composed of one large and one small subunit. The large subunit is encoded by a single gene in the Arabidopsis genome (At4G13430, IPMI LSU1, AtLeuC1), whereas the small subunit is encoded by three genes (AT2G43090, IPMI SSU1; AT2G43100, IPMI SSU2; At3G58990, IPMI SSU3). The large subunit was shown, by mutant analysis, to be involved in both the methionine chain elongation pathway and the leucine biosynthesis pathway, whereas the small subunits appeared to be specific for each pathway [PMID 19597944]. IPMI SSU1 is most likely to be involved in leucine biosynthesis, since a knock-out mutant of the gene was lethal [PMID 19597944]. The knock-out mutant of IPMI SSU2, showed a shift towards short-chain glucosinolates, indicating of its role in glucosinolate biosynthesis [PMID 19597944]. The IPMI SSU3 mutant had a very weak phenotype [PMID 19597944]. Profiling of glucosinolates in leaves and seeds did not reveal any substantial changes in comparison to the wild type. The enzyme activity has not been characterized in an enzyme assay, and there is currently no enzyme property data.
- geranyl pyrophosphate => (4R)-limonene + pyrophosphate (EC 4.2.3.20; 4.2.3.20-RXN)
   enzyme: (R)-limonene synthase, encoded by AT3G25810
- 2 H+ + (9Z,11E,14Z)-(13S)-hydroperoxyoctadeca-(9,11,14)-trienoate <=> (9Z)-(13S)-12,13-epoxyoctadeca-9,11-dienoate + H2O (EC 4.2.1.92; HYDROPEROXIDE-DEHYDRATASE-RXN)
   enzyme: allene oxide synthase, encoded by CYP74A1 (AT5G42650)
- geranylgeranyl pyrophosphate + H2O => (3E,7E)-dolabella-3,7-dien-18-ol + pyrophosphate (EC 4.2.3.167; RXN-18811)
   enzyme: dolabella-3,7-dien-18-ol synthase, encoded by AT5G48110, AT3G14520, AT3G14540
- carbonic acid <=> H2O + CO2 (EC 4.2.1.1; CARBODEHYDRAT-RXN)
   enzyme: carbonate dehydratase, encoded by CA2 (AT5G14740); evidence: PMID 7520589. Note: The cDNA encoding a β-carbonic anhydrase (β-CA2) has been identified and partially characterized in Arabidopsis thalaiana. The β-CA2 was localized to the cytosol indicating a different role than the β-CA1. The expression of β-CA2 was independent from light underlining the possible involvement of the enzyme in the synthesis of bicarbonate, the substrate for PEP carboxylase [PMID 7520589].
   enzyme: carbonate dehydratase, encoded by CA1 (AT3G01500); evidence: PMID 1463847, 8029363, 7520589. Note: The cDNA encoding a β-carbonic anhydrase (β-CA1) has been identified and partially characterized in Arabidopsis thaliana. The β-CA1 expression responded to elevated CO2 levels indicating the possibility for perceiving and responding to changes in environmental CO2 concentrations at the genetic level [PMID 1463847] [PMID 8029363]. The enzyme was localized to the chloroplast [PMID 7520589].
- (2R,3S)-3-isopropylmalate <=> (2S)-2-isopropylmalate (EC 4.2.1.33; RXN-13163)
   enzyme: 3-isopropylmalate dehydratase small subunit 1, encoded by AT2G43100; evidence: PMID 19597944. Note: Isopropylmalate isomerase is supposed to be composed of one large and one small subunit. The large subunit is encoded by a single gene in the Arabidopsis genome (At4G13430, IPMI LSU1, AtLeuC1), whereas the small subunit is encoded by three genes (AT2G43090, IPMI SSU1; AT2G43100, IPMI SSU2; At3G58990, IPMI SSU3). The large subunit was shown, by mutant analysis, to be involved in both the methionine chain elongation pathway and the leucine biosynthesis pathway, whereas the small subunits appeared to be specific for each pathway [PMID 19597944]. IPMI SSU1 is most likely to be involved in leucine biosynthesis, since a knock-out mutant of the gene was lethal [PMID 19597944]. The knock-out mutant of IPMI SSU2, showed a shift towards short-chain glucosinolates, indicating of its role in glucosinolate biosynthesis [PMID 19597944]. The IPMI SSU3 mutant had a very weak phenotype [PMID 19597944]. Profiling of glucosinolates in leaves and seeds did not reveal any substantial changes in comparison to the wild type. The enzyme activity has not been characterized in an enzyme assay, and there is currently no enzyme property data.
   enzyme: isopropylmalate isomerase, small subunit, encoded by AT2G43090
   enzyme: 3-isopropylmalate dehydratase, encoded by AT3G58990
- a (4R)-4,2'-dihydroxyisoflavan => a pterocarpan + H2O (EC 4.2.1.139; RXN-18748)
   enzyme: pterocarpan synthase, encoded by AT5G42655
- a 4a-hydroxytetrahydrobiopterin => 6,7-dihydrobiopterin + H2O (EC 4.2.1.96; RXN-14206; spontaneous)
   enzyme: 4a-hydroxytetrahydrobiopterin dehydratase, encoded by AT1G29810, AT5G51110
- geranyl pyrophosphate => tricyclene + pyrophosphate (EC 4.2.3.105; RXN-5121)
   enzyme: Tricyclene synthase, chloroplastic, encoded by TPS10 (AT2G24210); evidence: PMID 10700382. Note: Partial protein lacking the first 36 amino acids of the polypeptide. These 36 acids are postulated to be part of the targeting signal. Therefore the truncation does not affect the mature protein studied in E.coli [PMID 10700382]. β-Myrcene is the main conversion product catalyzed by TPS10 (56%), followed by (E)-β-ocimene (20%) and minor amounts of cyclic monoterpenes (each less than 5%): limonene, 2-carene and tricyclene [PMID 10700382].
- a rhamnogalacturonan type I + H2O => [rhamnogalacturonan I oligosaccharide]-α-L-rhamnose + 4-deoxy-4,5-unsaturated α-D-galactopyranosyluronate-[rhamnogalacturonan I oligosaccharide] (EC 4.2.2.23; RXN-12173)
   enzyme: rhamnogalacturonan endolyase, encoded by AT1G65210, AT2G22620, AT1G09910, AT4G24430, AT1G09880, AT1G09890, AT4G37950, AT4G38030
- a hydroperoxy icosatetraenoate => an oxoicosatetraenoate + H2O (EC 4.2.1.152; RXN-14946)
   enzyme: hydroperoxy icosatetraenoate dehydratase, encoded by AT2G26170
- a 2-[(ω-methylsulfanyl)alkyl]malate <=> a 3-[(ω-methylsulfanyl)alkyl]malate (EC 4.2.1.170; RXN-18196)
   enzyme: 3-isopropylmalate dehydratase small subunit 1, encoded by AT2G43100; evidence: PMID 19597944. Note: Isopropylmalate isomerase is supposed to be composed of one large and one small subunit. The large subunit is encoded by a single gene in the Arabidopsis genome (At4G13430, IPMI LSU1, AtLeuC1), whereas the small subunit is encoded by three genes (AT2G43090, IPMI SSU1; AT2G43100, IPMI SSU2; At3G58990, IPMI SSU3). The large subunit was shown, by mutant analysis, to be involved in both the methionine chain elongation pathway and the leucine biosynthesis pathway, whereas the small subunits appeared to be specific for each pathway [PMID 19597944]. IPMI SSU1 is most likely to be involved in leucine biosynthesis, since a knock-out mutant of the gene was lethal [PMID 19597944]. The knock-out mutant of IPMI SSU2, showed a shift towards short-chain glucosinolates, indicating of its role in glucosinolate biosynthesis [PMID 19597944]. The IPMI SSU3 mutant had a very weak phenotype [PMID 19597944]. Profiling of glucosinolates in leaves and seeds did not reveal any substantial changes in comparison to the wild type. The enzyme activity has not been characterized in an enzyme assay, and there is currently no enzyme property data.
   enzyme: isopropylmalate isomerase, small subunit, encoded by AT2G43090
   enzyme: 2-(omega-methylthio)alkylmalate dehydratase, encoded by AT3G58990
- (2E,6E)-farnesyl pyrophosphate => α-copaene + pyrophosphate (EC 4.2.3.133; RXN-8416)
   enzyme: α-copaene synthase, encoded by AT5G23960; evidence: PMID 12566586, 15918888. Note: The terpene synthase coded by AT523960 in Arabidopsis thaliana produces a number of volatile sesquiterpenes from farnesyl diphosphate. The variety of products can be accounted for by rearrangements in unstable intermediates[PMID 15918888]. The major product is (E)-β-caryophyllene, while 3 other identified compounds and 1 unidentified compound are also produced[PMID 12566586].
- (2E,6E)-farnesyl pyrophosphate => (Z) γ-bisabolene + pyrophosphate (EC 4.2.3.40; RXN-10005)
   enzyme: (Z)-γ-bisabolene synthase, encoded by AT4G13300, AtTPS12 (AT4G13280); evidence: PMID 16297850. Note: Arabidopsis thaliana contains at least 32 terpenoid synthase (AtTPS) genes, four of which (AtTPS12, AT4G13300, AT5G23960 and AT5G44630) have been verified to encode sesquiterpene synthases. The AtTPS12 and AT4G13300 genes share 91% predicted amino acid identity, indicating recent gene duplication. The two genes have been cloned and expressed in E. coli, and were shown to encode two (Z)-γ-bisabolene synthase enzymes [PMID 16297850]. In addition to the main product, (Z) γ-bisabolene, the enzymes produce minor amounts of (3R,6E)-nerolidol and α-bisabolol. Both genes showed constitutive promoter activities in the cortex and sub-epidermal layers of roots and in leaf hydathodes and flower stigmata. In addition, wounding of leaves induced local expression [PMID 16297850]. Efforts to detect (Z) γ-bisabolene in Arabidopsis thaliana tissues were not successful.
- (2E,6E)-farnesyl pyrophosphate => (S)-β-bisabolene + pyrophosphate (EC 4.2.3.55; RXN-8429)
   enzyme: (S)-beta-bisabolene synthase, encoded by AT1G70080, AT2G37140, AT1G31950, AT3G14490, AT1G33750, AT3G29410
   enzyme: Alpha-barbatene synthase, encoded by AT5G44630; located in cytosol; evidence: PMID 15918888. Note: The terpene synthase coded by AT5G44630 in Arabidopsis thaliana produces a large number of volatile sesquiterpenes from farnesyl diphosphate. The variety of products can be accounted for by rearrangements in unstable intermediates[PMID 15918888]. The major products are (+)-α-barbatene and (+)-thujopsene, while 11 other identified compounds and a number of unidentified compounds are also produced[PMID 15918888].
- 2-[(6'-methylsulfanyl)hexyl]malate => 3-[(6'-methylsulfanyl)hexyl]malate (EC 4.2.1.170; RXNQT-4173)
   enzyme: methylthioalkylmalate isomerase, encoded by AT2G43100; evidence: PMID 19597944. Note: Isopropylmalate isomerase is supposed to be composed of one large and one small subunit. The large subunit is encoded by a single gene in the Arabidopsis genome (At4G13430, IPMI LSU1, AtLeuC1), whereas the small subunit is encoded by three genes (AT2G43090, IPMI SSU1; AT2G43100, IPMI SSU2; At3G58990, IPMI SSU3). The large subunit was shown, by mutant analysis, to be involved in both the methionine chain elongation pathway and the leucine biosynthesis pathway, whereas the small subunits appeared to be specific for each pathway [PMID 19597944]. IPMI SSU1 is most likely to be involved in leucine biosynthesis, since a knock-out mutant of the gene was lethal [PMID 19597944]. The knock-out mutant of IPMI SSU2, showed a shift towards short-chain glucosinolates, indicating of its role in glucosinolate biosynthesis [PMID 19597944]. The IPMI SSU3 mutant had a very weak phenotype [PMID 19597944]. Profiling of glucosinolates in leaves and seeds did not reveal any substantial changes in comparison to the wild type. The enzyme activity has not been characterized in an enzyme assay, and there is currently no enzyme property data.
   enzyme: methylthioalkylmalate isomerase, encoded by AT4G13430. Note: Isopropylmalate isomerase is supposed to be composed of one large and one small subunit. The large subunit is encoded by a single gene in the Arabidopsis genome (At4G13430, IPMI LSU1, AtLeuC1), whereas the small subunit is encoded by three genes (AT2G43090, IPMI SSU1; AT2G43100, IPMI SSU2; At3G58990, IPMI SSU3). The large subunit was shown, by mutant analysis, to be involved in both the methionine chain elongation pathway and the leucine biosynthesis pathway, whereas the small subunits appeared to be specific for each pathway [PMID 19597944]. IPMI SSU1 is most likely to be involved in leucine biosynthesis, since a knock-out mutant of the gene was lethal [PMID 19597944]. The knock-out mutant of IPMI SSU2, showed a shift towards short-chain glucosinolates, indicating of its role in glucosinolate biosynthesis [PMID 19597944]. The IPMI SSU3 mutant had a very weak phenotype [PMID 19597944]. Profiling of glucosinolates in leaves and seeds did not reveal any substantial changes in comparison to the wild type. The enzyme activity has not been characterized in an enzyme assay, and there is currently no enzyme property data.
- geranylgeranyl pyrophosphate => rhizathalene A + pyrophosphate (EC 4.2.3.195; RXN-19235)
   enzyme: rhizathalene A synthase, encoded by AT3G32030, AT3G29110, AT3G29190, AT1G48820, AT1G66020, AT1G48800, AT4G20230, AT4G20200, AT2G23230, AT4G15870, AT4G20210
- a homogalacturonan => a homogalacturonan + n unsaturated pectate oligosaccharide (EC 4.2.2.2; 4.2.2.2-RXN)
   enzyme: pectate lyase, encoded by AT4G13210, AT3G09540, AT4G22090, AT5G09280, AT5G48900, AT5G15110, AT3G27400, AT1G67750, AT1G14420, AT3G54920, AT3G01270, AT2G02720, AT1G04680, AT1G11920, AT3G55140, AT3G53190, AT3G07010, AT5G55720, AT5G04310, AT3G24230, AT5G63180, AT4G24780, AT3G24670, AT4G13710, AT1G30350, AT4G22080
- geranylgeranyl pyrophosphate => (3E,7E)-dolathalia-3,7,11-triene + pyrophosphate (EC 4.2.3.168; RXN-18812)
   enzyme: dolathalia-3,7,11-triene synthase, encoded by AT5G48110
- 2-[(3'-methylsulfanyl)propyl]malate => 3-[(3'-methylsulfanyl)propyl]malate (EC 4.2.1.170; RXNQT-4164)
   enzyme: methylthioalkylmalate isomerase, encoded by AT2G43100; evidence: PMID 19597944. Note: Isopropylmalate isomerase is supposed to be composed of one large and one small subunit. The large subunit is encoded by a single gene in the Arabidopsis genome (At4G13430, IPMI LSU1, AtLeuC1), whereas the small subunit is encoded by three genes (AT2G43090, IPMI SSU1; AT2G43100, IPMI SSU2; At3G58990, IPMI SSU3). The large subunit was shown, by mutant analysis, to be involved in both the methionine chain elongation pathway and the leucine biosynthesis pathway, whereas the small subunits appeared to be specific for each pathway [PMID 19597944]. IPMI SSU1 is most likely to be involved in leucine biosynthesis, since a knock-out mutant of the gene was lethal [PMID 19597944]. The knock-out mutant of IPMI SSU2, showed a shift towards short-chain glucosinolates, indicating of its role in glucosinolate biosynthesis [PMID 19597944]. The IPMI SSU3 mutant had a very weak phenotype [PMID 19597944]. Profiling of glucosinolates in leaves and seeds did not reveal any substantial changes in comparison to the wild type. The enzyme activity has not been characterized in an enzyme assay, and there is currently no enzyme property data.
   enzyme: methylthioalkylmalate isomerase, encoded by AT4G13430. Note: Isopropylmalate isomerase is supposed to be composed of one large and one small subunit. The large subunit is encoded by a single gene in the Arabidopsis genome (At4G13430, IPMI LSU1, AtLeuC1), whereas the small subunit is encoded by three genes (AT2G43090, IPMI SSU1; AT2G43100, IPMI SSU2; At3G58990, IPMI SSU3). The large subunit was shown, by mutant analysis, to be involved in both the methionine chain elongation pathway and the leucine biosynthesis pathway, whereas the small subunits appeared to be specific for each pathway [PMID 19597944]. IPMI SSU1 is most likely to be involved in leucine biosynthesis, since a knock-out mutant of the gene was lethal [PMID 19597944]. The knock-out mutant of IPMI SSU2, showed a shift towards short-chain glucosinolates, indicating of its role in glucosinolate biosynthesis [PMID 19597944]. The IPMI SSU3 mutant had a very weak phenotype [PMID 19597944]. Profiling of glucosinolates in leaves and seeds did not reveal any substantial changes in comparison to the wild type. The enzyme activity has not been characterized in an enzyme assay, and there is currently no enzyme property data.
- citrate <=> D-threo-isocitrate (EC 4.2.1.3; RXN-14047)
   enzyme: aconitate hydratase, encoded by AT5G54950
   enzyme: Aconitate hydratase 1, encoded by ACO1 (AT4G35830); evidence: PMID 17013749. Note: ACO1 is an aconitase that can catalyze the conversion of citrate to D-threo-isocitrate through a cis-aconitate intermediate, based on the phenotype of reduced aconitase activity in an aco1 mutant [PMID 17013749]. ACO1 may participate in the TCA cycle and other primary metabolic pathways and it is believed to accumulate in the mitochondria and the cytosol [PMID 17013749]. Interestingly, ACO1 can specifically bind to the 5' UTR of CSD2, which encodes a superoxide dismutase, in vitro and can affect the levels of CSD2 transcript accumulation in vivo. Either through this mechanism or other undiscovered mechanisms, ACO1 appears to play a role in the response to oxidative stress in Arabidopsis thaliana [PMID 17013749].
   enzyme: Aconitate hydratase 3, mitochondrial, encoded by ACO3 (AT2G05710); evidence: PMID 17013749. Note: ACO3 is an aconitase that can catalyze the conversion of citrate to D-threo-isocitrate through a cis-aconitate intermediate, based on the phenotype of reduced aconitase activity in an aco3 mutant [PMID 17013749]. ACO3 may participate in the TCA cycle and other primary metabolic pathways and it is believed to accumulate in the mitochondria and the cytosol [PMID 17013749]. aco3 mutants have an elevated level of transcripts for CSD2, which encodes a superoxide dismutase, and show enhanced tolerance to oxidative stress. Interestingly, one member of the aconitase family, ACO1, was shown to specifically bind to the 5' UTR of CSD2 in vitro [PMID 17013749].
   enzyme: Aconitate hydratase 2, mitochondrial, encoded by ACO2 (AT4G26970); evidence: PMID 17013749. Note: ACO2 is an aconitase that can catalyze the conversion of citrate to D-threo-isocitrate through a cis-aconitate intermediate, based on the phenotype of reduced aconitase activity in an aco2 mutant [PMID 17013749]. ACO2 may participate in the TCA cycle and other primary metabolic pathways and it is believed to accumulate in the mitochondria and the cytosol [PMID 17013749]. aco2 mutants have an elevated level of transcripts for CSD2, which encodes a superoxide dismutase, and show enhanced tolerance to oxidative stress. Interestingly, one member of the aconitase family, ACO1, was shown to specifically bind to the 5' UTR of CSD2 in vitro [PMID 17013749].
- geranyl pyrophosphate <=> pinene + pyrophosphate (EC 4.2.3.14; 4.2.3.14-RXN)
   enzyme: pinene synthase, encoded by AT3G25810
- 2-[(4'-methylsulfanyl)butyl]malate => 3-[(4'-methylsulfanyl)butyl]malate (EC 4.2.1.170; RXNQT-4167)
   enzyme: methylthioalkylmalate isomerase, encoded by AT2G43100; evidence: PMID 19597944. Note: Isopropylmalate isomerase is supposed to be composed of one large and one small subunit. The large subunit is encoded by a single gene in the Arabidopsis genome (At4G13430, IPMI LSU1, AtLeuC1), whereas the small subunit is encoded by three genes (AT2G43090, IPMI SSU1; AT2G43100, IPMI SSU2; At3G58990, IPMI SSU3). The large subunit was shown, by mutant analysis, to be involved in both the methionine chain elongation pathway and the leucine biosynthesis pathway, whereas the small subunits appeared to be specific for each pathway [PMID 19597944]. IPMI SSU1 is most likely to be involved in leucine biosynthesis, since a knock-out mutant of the gene was lethal [PMID 19597944]. The knock-out mutant of IPMI SSU2, showed a shift towards short-chain glucosinolates, indicating of its role in glucosinolate biosynthesis [PMID 19597944]. The IPMI SSU3 mutant had a very weak phenotype [PMID 19597944]. Profiling of glucosinolates in leaves and seeds did not reveal any substantial changes in comparison to the wild type. The enzyme activity has not been characterized in an enzyme assay, and there is currently no enzyme property data.
   enzyme: methylthioalkylmalate isomerase, encoded by AT4G13430. Note: Isopropylmalate isomerase is supposed to be composed of one large and one small subunit. The large subunit is encoded by a single gene in the Arabidopsis genome (At4G13430, IPMI LSU1, AtLeuC1), whereas the small subunit is encoded by three genes (AT2G43090, IPMI SSU1; AT2G43100, IPMI SSU2; At3G58990, IPMI SSU3). The large subunit was shown, by mutant analysis, to be involved in both the methionine chain elongation pathway and the leucine biosynthesis pathway, whereas the small subunits appeared to be specific for each pathway [PMID 19597944]. IPMI SSU1 is most likely to be involved in leucine biosynthesis, since a knock-out mutant of the gene was lethal [PMID 19597944]. The knock-out mutant of IPMI SSU2, showed a shift towards short-chain glucosinolates, indicating of its role in glucosinolate biosynthesis [PMID 19597944]. The IPMI SSU3 mutant had a very weak phenotype [PMID 19597944]. Profiling of glucosinolates in leaves and seeds did not reveal any substantial changes in comparison to the wild type. The enzyme activity has not been characterized in an enzyme assay, and there is currently no enzyme property data.
- (1S,2R)-1-C-(indol-3-yl)glycerol 3-phosphate + L-serine => L-tryptophan + H2O + D-glyceraldehyde 3-phosphate (EC 4.2.1.20; TRYPSYN-RXN)
   enzyme: tryptophan synthase, encoded by AT4G02610; located in chloroplast; evidence: PMID 7476868, 1840915. Note: The Arabidopsis tryptophan synthase, like all other characterized tryptophan synthases, is composed of an alpha and a beta subunit. The alpha subunit catalyzes the conversion of indole-3-glycerolphosphate to indole, and the beta subunit catalyzes the formation of tryptophan from indole and serine. At least one functional gene encoding the alpha subunit, TSA1, has been cloned by functional complementation of an E. coli mutant[PMID 7476868]. On the other hand, there are two closely related genes encoding the beta subunit, TSB1 and TSB2. TSB1 is the predominantly expressed, whose mRNA accounts for 90% of the TSB transcripts[PMID 1840915]. A TSB1 mutant was shown lost about 90% of tryptophan synthase beta subunit activity.
   enzyme: tryptophan synthase, encoded by AT5G28237, AT3G54640, AT4G27070
   enzyme: tryptophan synthase, encoded by AT5G54810; located in plastid; evidence: PMID 7476868, 1840915. Note: The Arabidopsis tryptophan synthase, like all other characterized tryptophan synthases, is composed of an alpha and a beta subunit. The alpha subunit catalyzes the conversion of indole-3-glycerolphosphate to indole, and the beta subunit catalyzes the formation of tryptophan from indole and serine. At least one functional gene encoding the alpha subunit, TSA1, has been cloned by functional complementation of an E. coli mutant[PMID 7476868]. On the other hand, there are two closely related genes encoding the beta subunit, TSB1 and TSB2. TSB1 is the predominantly expressed, whose mRNA accounts for 90% of the TSB transcripts[PMID 1840915]. A TSB1 mutant was shown lost about 90% of tryptophan synthase beta subunit activity.
   enzyme: trytophan synthase, beta subunit, encoded by TSBType2 (AT5G38530.1)
